Pathway figure: Schematic model for the mechanism of action of anemoside B4 in the treatment of colitis
Paper: Anemoside B4 ameliorates TNBS-induced colitis through S100A9/MAPK/NF-κB signaling pathway. Yong Zhang, et al. Chin Med. 2021;16:11. PMC7814617, F7
Text mining of the figure suggests these Homo sapiens genes: S100A9, TLR4, BAX

Caption: The schematic model for the mechanism of action of anemoside B4 in the treatment of colitis
